# compound 19b [PMID: 37058391]
Type: synthetic organic

Targets:
1. FKBP prolyl isomerase 4 [FKBP4] (inhibitor, inhibition; pKi 6.1; human; PMID 37058391)
2. FKBP prolyl isomerase 5 [FKBP5] (inhibitor, inhibition; pKi 7.7; human; PMID 37058391)